Organism: Homo sapiens
Source: TRRUST v2
Content: regulatory links found by sentence-based text mining and checked by hand

Targets, direction not stated (1):
- FABP4 (fatty acid binding protein 4): PMID 21047783

Transcription factor: ASXL1 (ASXL transcriptional regulator 1)
